1-O-alkyl-sn-glycero-3-phospho-(1'-sn-glycerol)
===============================================

SwissLipids class SLM:000508800.
Abbreviation: LPG(O-)
Synonyms: Lysophosphatidylglycerol(O-)
Parent class: 1-O-alkyl-glycero-3-phosphoglycerol
Formula: C6H13O8PR
SMILES: O(P(=O)(OC[C@H](CO)O)[O-])C[C@H](O)CO*
ChEBI: CHEBI:132527
Lipid structures in the class: 18